HIF-1A in Osteoarthritis: From Pathogenesis to Therapeutic Implications
HIF-1α in Osteoarthritis: From Pathogenesis to Therapeutic Implications. Chu-Yang Zeng, et al. Front Pharmacol. 2022;13:927126. PMC9294386, F2

Schematic representation of HIF-1α activation signaling pathway. Under hypoxia conditions, growth factors bind to receptor tyrosine kinase, and activate the PI3K and MAPK pathways. Then PI3K and MAPK activate their downstream AKT and MEK, which phosphorylate HIF-1α. Phosphorylated HIF-1α translocates to the nucleus, where it binds to HIF-1β and HREs to form the [(HIF-1α + HIF-1β) + HREs] complex. This functionally active transcriptional complex promotes regulation and expression of HIF-dependent adaptive genes, upregulates HIF-1α activity, and regulates many target receptors, such as BMP2, BNIP3, EPO, GLUT1, HMOX-1, iNOS, MMPs, SOX9, and VEGF. BMP2, bone morphogenetic protein 2; BNIP3, BCL2 and adenovirus E1B 19-kDa-interacting protein 3; EPO, erythropoietin; GLUT1, glucose transporter 1; HIF-1α, Hypoxia-inducible factor-1α; HMOX-1, heme oxygenase-1; HREs, hypoxia response elements; iNOS, inducible nitric oxide synthase; MMPs, matrix metalloproteinases; VEGF, vascular endothelial-derived growth factor.

Possible Homo sapiens genes, matched automatically to the figure's text: BMP2, BNIP3, EPO, HMOX1, SOX9
